# Noracymethadol hydrochloride (USAN)
KEGG drug D05203

[Properties]
* Formula: C22H29NO2. HCl
* Exact mass: 375.1965
* Mol weight: 375.93

[Efficacy]
* Analgesic

[Classification]
* Narcotics and psychotropics in Japan [br08308.html] > Narcotics by Control Act Article 2 Table 1 (76 substances)

[Cross-references]
* CAS: 5633-25-0
* PubChem: 47206922
* LigandBox: D05203
* NIKKAJI: J473.014C
